Target of rapamycin complex 2 subunit MAPKAP1 (gene MAPKAP1, UniProt Q9BPZ7, HMDBP02503, locus 9q33.3); also called Mitogen-activated protein kinase 2-associated protein 1, SAPK-interacting protein 1, Stress-activated map kinase-interacting protein 1, TORC2 subunit MAPKAP1, mSIN1

Organism: Homo sapiens
Location: Cell membrane; Nucleus; Peripheral membrane protein; Cytoplasmic vesicle
General function: Involved in Ras GTPase binding
Specific function: Subunit of mTORC2, which regulates cell growth and survival in response to hormonal signals. mTORC2 is activated by growth factors, but, in contrast to mTORC1, seems to be nutrient- insensitive. mTORC2 seems to function upstream of Rho GTPases to regulate the actin cytoskeleton, probably by activating one or more Rho-type guanine nucleotide exchange factors. mTORC2 promotes the serum-induced formation of stress-fibers or F-actin. mTORC2 plays a critical role in AKT1 'Ser-473' phosphorylation, which may facilitate the phosphorylation of the activation loop of AKT1 on 'Thr-308' by PDK1 which is a prerequisite for full activation. mTORC2 regulates the phosphorylation of SGK1 at 'Ser-422'. mTORC2 also modulates the phosphorylation of PRKCA on 'Ser-657'. Within mTORC2, MAPKAP1 is required for complex formation and mTORC2 kinase activity. MAPKAP1 inhibits MAP3K2 by preventing its dimerization and autophosphorylation. Inhibits HRAS and KRAS signaling. Enhances osmotic stress-induced phosphorylation of ATF2 and ATF2-mediated transcription
Domains: SIN1 (PF05422)

Associated metabolites:
Guanosine triphosphate

References:
PMID 14702039, PMID 15489334, PMID 18669648, PMID 18691976, PMID 19369195, PMID 17081983, PMID 15164053, PMID 17974005, PMID 15363842, PMID 15988011, PMID 1849280, PMID 16962653, PMID 16919458, PMID 17054722, PMID 17043309, PMID 17303383